4 reactions in ModelSEED biochemistry, ordered through shared intermediates.

1. 1H-Imidazole-4-ethanamine:oxygen oxidoreductase (deaminating) (copper-containing) (rxn01550): H2O + O2 + Histamine => NH3 + H2O2 + H+ + Imidazole acetaldehyde. EC 1.4.3.22
2. Imidazole acetaldehyde:NAD+ oxidoreductase (rxn02853): H2O + NAD + Imidazole acetaldehyde => NADH + H+ + 4-Imidazoleacetate. EC 1.2.1.3
3. S-Adenosyl-L-methionine:histamine N-tele-methyltransferase (rxn01554): S-Adenosyl-L-methionine + Histamine <=> S-Adenosyl-homocysteine + H+ + 3-Methylhistamine. EC 2.1.1.8
4. unnamed reaction (rxn44609): S-Adenosyl-L-methionine + Histamine => S-Adenosyl-homocysteine + H+. EC 2.1.1.8

The MetaCyc pathway above is histamine degradation.
Classes: Amine and Polyamine Degradation; Degradation/Utilization/Assimilation